# Aplastic anemia, idiopathic
Organism: Homo sapiens
Source: DisGeNet, disease

Members (4):
IFNG, PRF1, SBDS, TERT